Regulon: Crp regulon
Organism: Bacteroides coprophilus DSM 18228
Source: RegPrecise 3
Regulator type: Transcription factor
Regulation mode: activator
Size: 3 genes in 3 operons
Method: comparative genomics reconstruction; positions are relative to the first gene's start codon
Regulator family: CRP
Regulator locus tag: BACCOPRO_01276
Regulog: Crp - Bacteroidaceae

Regulated operons:
- crp. Site: TTTTGTGCTTAATAACACGATT at -33 (score 4.6). Genes: crp (BACCOPRO_01276): transcriptional regulator, Crp/Fnr family.
- PF10438. Site: TAATATGTTGGAAAACATATAA at -53 (score 5.5). Genes: PF10438 (BACCOPRO_03681): Cyclo-malto-dextrinase C-terminal domain, involved in stabilisation of acitve sites.
- serB. Site: AATTATGCTTTTAAACATAAAT at -134 (score 5.6). Genes: serB (BACCOPRO_01694): Phosphoserine phosphatase (EC 3.1.3.3).
